ditekiren
Macaca fascicularis, Comparative Toxicogenomics Database, MeSH C050898

Interactions in context:
- ditekiren results in decreased cleavage of and results in decreased activity of AGT protein (PMID 1893613)

Effects on cell and tissue processes:
- Angiotensin-Converting Enzyme Inhibitors promotes the reaction [ditekiren results in decreased regulation of blood pressure], in Cardiovascular System (PMID 1893613)
- ditekiren results in decreased regulation of blood pressure, in Cardiovascular System (PMID 1893613)
